TNNC1 (troponin C type 1 (slow))
Signalling relations curated in SPIKE. Organism: Homo sapiens.

- Interacts with: TNNI3K (Y2H) [PMID 12721663]; TRIM21 (Y2H) [PMID 11461834]; TNNT2 (IP) [PMID 16189514]